Organism: Homo sapiens

Regulation collected from pathway and interaction resources:
1. AR (Androgen receptor) regulates transcription of [this gene product] [HTRIdb; PMID 20610535]

Target: FBXO47
Identifier: Q5MNV8
Protein name: F-box only protein 47